MNXR186559: reaction in the MetaNetX namespace

Reaction: UDP (MNXM1102128) + Urolithin B 3-O-glucuronide (MNXM145201) = UDP-alpha-D-glucuronate (MNXM1104890) + Urolithin B (MNXM88595)
Mass and charge balanced.
Compounds:
- UDP (MNXM1102128; chebi:58223), C9H11N2O12P2, charge -3, SMILES O=C1C=CN([C@@H]2O[C@H](COP(=O)([O-])OP(=O)([O-])[O-])[C@@H](O)[C@H]2O)C(=O)N1
- Urolithin B 3-O-glucuronide (MNXM145201; chebi:88848), C19H16O9, charge 0, SMILES O=C1OC2=C(C=CC(O[C@@H]3O[C@H](C(=O)O)[C@@H](O)[C@H](O)[C@H]3O)=C2)C2=C1C=CC=C2
- UDP-alpha-D-glucuronate (MNXM1104890; chebi:58052), C15H19N2O18P2, charge -3, SMILES O=C1C=CN([C@@H]2O[C@H](COP(=O)([O-])OP(=O)([O-])O[C@H]3O[C@H](C(=O)[O-])[C@@H](O)[C@H](O)[C@H]3O)[C@@H](O)[C@H]2O)C(=O)N1
- Urolithin B (MNXM88595; chebi:166606), C13H8O3, charge 0, SMILES O=C1OC2=C(C=CC(O)=C2)C2=C1C=CC=C2
EC numbers: 2.4.1

The same reaction in each source database:
- MetaCyc RXN-19227: UDP-alpha-D-glucuronate + urolithin B => UDP + urolithin B 3-O-glucuronide + H+
- ModelSEED rxn45882: UDPglucuronate + 3-hydroxy-urolithin = UDP + urolithin B 3-O-glucuronide
